Pathway figure: Three arms of the unfolded protein response stress-responsive signaling pathway
Paper: Chemical and Biological Approaches for Adapting Proteostasis to Ameliorate Protein Misfolding and Aggregation Diseases–Progress and Prognosis. Susan L. Lindquist, et al. Cold Spring Harb Perspect Biol. 2011 Dec;3(12):a004507. PMC3225948, Figure 7
Possible Homo sapiens genes, matched automatically to the figure's text: XBP1, ATF6, ATF4, ELF2

Caption: The three arms of the unfolded protein response stress-responsive signaling pathway. Proteostasis network capacity in the endoplasmic reticulum (ER) is matched to the level of newly synthesized proteins passing through the secretory pathway by the activation of intracellular signaling pathways collectively referred to as the unfolded protein response. The unfolded protein response responds to the accumulation of misfolded proteins within the lumen of the endoplasmic reticulum. Accumulation of unfolded proteins activates signaling pathways in the cytosol via the trans-membrane stress sensor proteins IRE1, ATF6, and PERK. Activation of the unfolded protein response results in translational attenuation of protein synthesis and transcriptional activation of genes regulated by the transcription factors XBP1s, ATF4, and ATF6 resulting from the three signaling arms of the unfolded protein response. (Figure adapted from and reprinted, with permission, from Elsevier © 2010.)
